A KEGG ortholog group

Pathways
Oxidative phosphorylation (map00190)
Metabolic pathways (map01100)

Modules
Cytochrome o ubiquinol oxidase (M00417)

This ortholog is cytochrome o ubiquinol oxidase subunit IV.
KEGG ortholog K02300
Symbol: cyoD

Genes in model organisms
Escherichia coli K-12 MG1655: cyoD
Pseudomonas aeruginosa PAO1: cyoD

Cross-references
COG: COG3125
TC: 3.D.4.5

References
Chepuri V et al. The sequence of the cyo operon indicates substantial structural similarities between the cytochrome o ubiquinol oxidase of Escherichia coli and the aa3-type family of cytochrome c oxidases. J Biol Chem 265:11185-92 (1990) PMID:2162835
